A KEGG ortholog group

Functional classification
  KEGG Orthology (KO) > Brite Hierarchies > Protein families: genetic information processing > Chaperones and folding catalysts
  Chaperones and folding catalysts > Heat shock proteins > HSP40 / DNAJ

The ortholog described above: DnaJ homolog subfamily C member 25
KEGG ortholog K19371
Symbol: DNAJC25

Genes in model organisms
  Homo sapiens (human): DNAJC25
  Mus musculus (house mouse): Dnajc25
  Drosophila melanogaster (fruit fly): CG7872
  Caenorhabditis elegans (nematode): dnj-2
  Arabidopsis thaliana (thale cress): AT1G61770
  Rattus norvegicus (rat): Dnajc25
  Danio rerio (zebrafish): dnajc25
  Oryza sativa japonica (Japanese rice): DJC79

References
  Liu T et al. DNAJC25 is downregulated in hepatocellular carcinoma and is a novel tumor suppressor gene. Oncol Lett 4:1274-1280 (2012) doi:10.3892/ol.2012.903
